Transcription arrest
Signalling relations curated in SPIKE. Organism: Homo sapiens.

- Upstream: DNA helix distortion activates (+) Transcription arrest [Auclair 2009, PMID 19440044]
- Upstream: ICL activates (+) Transcription arrest [Derheimer 2009, PMID 19064630]
- Downstream: Transcription arrest activates (+) ERCC6 [Auclair 2009, PMID 19440044]
- Downstream: Transcription arrest activates (+) ERCC8 [Auclair 2009, PMID 19440044]